EC 1.5.8.3: sarcosine dehydrogenase (BRENDA)
Reaction: sarcosine + H2O + electron-transfer flavoprotein = glycine + formaldehyde + reduced electron-transfer flavoprotein
Class: Oxidoreductases > Acting on the CH-NH group of donors > With a flavin or flavoprotein as acceptor
Synonyms: monomethylglycine dehydrogenase, sarcosine N-demethylase, SARDH, SDH
BRENDA pathways: creatinine degradation
KEGG pathways: Glycine, serine and threonine metabolism
MetaCyc pathways: creatinine degradation I; creatinine degradation II; glycine betaine degradation II (mammalian)

Tsuru, D.; Oka, I.; Yoshimoto, T. Creatinine decomposing enzymes in Pseudomonas putida (1976), Agric. Biol. Chem., 40, 1011-1018.
Organisms: Pseudomonas putida
Protein: var narensis C83
Natural substrates and products: sarcosine + acceptor + H2O -> glycine + formaldehyde + reduced acceptor (acceptors: 2,6-dichlorophenolindophenol, phenazine methosulfate)

Yamada, H.; Shimizu, S.; Kim, J.M.; Shinmen, Y.; Sakai, T. A novel metabolic pathway for creatinine degradation in Pseudomonas putida 77 (1985), FEMS Microbiol. Lett., 30, 337-340.
Organisms: Pseudomonas putida
Natural substrates and products: sarcosine + acceptor + H2O -> glycine + formaldehyde + reduced acceptor (acceptors: 2,6-dichlorophenolindophenol, phenazine methosulfate)

Bater, A.J.; Venables, W.A. The characterisation of inducible dehydrogenases specific for the oxidation of D-alanine, allohydroxy-D-proline, choline and sarcosine as peripheral membrane proteins in Pseudomonas aeruginosa (1977), Biochim. Biophys. Acta, 468, 209-226.
Organisms: Pseudomonas aeruginosa, Pseudomonas reptilivorous
Natural substrates and products: sarcosine + acceptor + H2O -> glycine + formaldehyde + reduced acceptor (acceptors: 2,6-dichlorophenolindophenol, phenazine methosulfate) [Pseudomonas aeruginosa, Pseudomonas reptilivorous]
Localisation: cytoplasmic membrane [Pseudomonas aeruginosa, Pseudomonas reptilivorous]
Molecular weight: 266000 Da (sedimentation velocity) [Pseudomonas aeruginosa]
pH stability: 6-8 (at 37°C for 48 h) [Pseudomonas aeruginosa]
Storage: 4°C, pH 7.5, 5 days [Pseudomonas aeruginosa]

Smith, L.T.; Pocard, J.A.; Bernard, T.; LeRudulier, D. Osmotic control of glycine betaine biosynthesis and degradation in Rhizobium meliloti (1988), J. Bacteriol., 170, 3142-3149.
Organisms: Sinorhizobium meliloti
Natural substrates and products: sarcosine + acceptor + H2O -> glycine + formaldehyde + reduced acceptor (acceptors: 2,6-dichlorophenolindophenol, phenazine methosulfate)
KM: 6.1 mM for sarcosine
Specific activity: 0.0057 µmol/min/mg

Cook, R.J.; Wagner, C. Dimethylglycine dehydrogenase and sarcosine dehydrogenase: mitochondrial folate-binding proteins from rat liver (1986), Methods Enzymol., 122, 255-260.
Organisms: Rattus norvegicus
Natural substrates and products: sarcosine + acceptor + H2O -> glycine + formaldehyde + reduced acceptor (acceptors: 2,6-dichlorophenolindophenol, phenazine methosulfate)
Cofactors: FAD; tetrahydrofolate
KM: 0.32-1 mM for sarcosine
Specific activity: 0.279 µmol/min/mg
Localisation: mitochondrion
Source tissue: liver
Molecular weight: 92000-105000 Da (SDS-PAGE); 99000 Da (gel filtration)

Porter, D.H.; Cook, R.J.; Wagner, C. Enzymatic properties of dimethylglycine dehydrogenase and sarcosine dehydrogenase from rat liver (1985), Arch. Biochem. Biophys., 243, 396-407.
Organisms: Rattus norvegicus
Natural substrates and products: sarcosine + acceptor + H2O -> glycine + formaldehyde + reduced acceptor (acceptors: 2,6-dichlorophenolindophenol, phenazine methosulfate)
Cofactors: FAD (covalent bound FAD linked via 8a-position of the isoalloxazin ring to the imidazole N(3) of a histidine residue, structural homology between the amino acid sequence of the flavin-peptides); tetrahydrofolate
Inhibitors (-): Methoxyacetate
Ki: 0.26 mM for Methoxyacetate (competitive)
KM: 0.32-1 mM for sarcosine
kcat: 0.065 s-1 for sarcosine
Localisation: mitochondrion
Source tissue: liver

Cook, R.J.; Misono, K.S.; Wagner, C. The amino acid sequences of the flavin-peptides of dimethylglycine dehydrogenase and sarcosine dehydrogenase from rat liver mitochondria (1985), J. Biol. Chem., 260, 12998-13002.
Organisms: Rattus norvegicus
Natural substrates and products: sarcosine + acceptor + H2O -> glycine + formaldehyde + reduced acceptor (acceptors: 2,6-dichlorophenolindophenol, phenazine methosulfate)
Cofactors: FAD (covalent bound FAD linked via 8a-position of the isoalloxazin ring to the imidazole N(3) of a histidine residue, structural homology between the amino acid sequence of the flavin-peptides); tetrahydrofolate
Metals and ions: Fe2+
Localisation: mitochondrion
Source tissue: liver

Steenkamp, D.J.; Husain, M. The effect of tetrahydrofolate on the reduction of electron transfer flavoprotein by sarcosine and dimethylglycine dehydrogenases (1982), Biochem. J., 203, 707-715.
Organisms: Sus scrofa
Natural substrates and products: sarcosine + acceptor + H2O -> glycine + formaldehyde + reduced acceptor (acceptors: 2,6-dichlorophenolindophenol, phenazine methosulfate)
Cofactors: FAD; tetrahydrofolate
Specific activity: 0.263 µmol/min/mg
Localisation: mitochondrion
Source tissue: liver
Molecular weight: 91000 Da (SDS-PAGE)

Wittwer, A.J.; Wagner, C. Identification of the folate-binding proteins of rat liver mitochondria as dimethylglycine dehydrogenase and sarcosine dehydrogenase. Flavoprotein nature and enzymatic properties of the purified proteins (1981), J. Biol. Chem., 256, 4109-4115.
Organisms: Rattus norvegicus
Natural substrates and products: sarcosine + acceptor + H2O -> glycine + formaldehyde + reduced acceptor (acceptors: 2,6-dichlorophenolindophenol, phenazine methosulfate)
Cofactors: FAD (covalent bound FAD linked via 8a-position of the isoalloxazin ring to the imidazole N(3) of a histidine residue, structural homology between the amino acid sequence of the flavin-peptides); tetrahydrofolate
KM: 0.32-1 mM for sarcosine
Localisation: mitochondrion
Source tissue: liver

Wittwer, A.J.; Wagner, C. Identification of the folate-binding proteins of rat liver mitochondria as dimethylglycine dehydrogenase and sarcosine dehydrogenase. Purification and folate-binding characteristics (1981), J. Biol. Chem., 256, 4102-4108.
Organisms: Rattus norvegicus
Natural substrates and products: sarcosine + acceptor + H2O -> glycine + formaldehyde + reduced acceptor (acceptors: 2,6-dichlorophenolindophenol, phenazine methosulfate)
Cofactors: FAD (covalent bound FAD linked via 8a-position of the isoalloxazin ring to the imidazole N(3) of a histidine residue, structural homology between the amino acid sequence of the flavin-peptides); tetrahydrofolate
Localisation: mitochondrion
Source tissue: liver
Molecular weight: 92000-105000 Da (SDS-PAGE)

Cook, R.J.; Misono, K.S.; Wagner, C. Identification of the covalently bound flavin of dimethylglycine dehydrogenase and sarcosine dehydrogenase from rat liver mitochondria (1980), J. Biol. Chem., 259, 12475-12480.
Organisms: Rattus norvegicus
Natural substrates and products: sarcosine + acceptor + H2O -> glycine + formaldehyde + reduced acceptor (acceptors: 2,6-dichlorophenolindophenol, phenazine methosulfate)
Cofactors: FAD (covalent bound FAD linked via 8a-position of the isoalloxazin ring to the imidazole N(3) of a histidine residue, structural homology between the amino acid sequence of the flavin-peptides); tetrahydrofolate
Localisation: mitochondrion
Source tissue: liver

Oka, I.; Yoshimoto, T.; Rikitake, K.; Ogushi, S.; Tsur, D. Sarcosine dehydrogenase from Pseudomonas putida: purification and some properties (1979), Agric. Biol. Chem., 43, 1197-1203.
Organisms: Corynebacterium sp., Pseudomonas putida
Protein: var narensis C83 [Pseudomonas putida]
Natural substrates and products: sarcosine + acceptor + H2O -> glycine + formaldehyde + reduced acceptor (acceptors: 2,6-dichlorophenolindophenol, phenazine methosulfate) [Pseudomonas putida, Corynebacterium sp.]
Substrates and products: N-methyl-L-alanine + acceptor + H2O -> L-alanine + formaldehyde + reduced acceptor (acceptors: 2,6-dichlorophenolindophenol, phenazine methosulfate, methylene blue, meldola blue, nile blue, potassium ferricyanide) [Pseudomonas putida]; N-methyl-L-leucine + acceptor + H2O -> L-leucine + formaldehyde + reduced acceptor (acceptors: 2,6-dichlorophenolindophenol, phenazine methosulfate, methylene blue, meldola blue, nile blue, potassium ferricyanide) [Pseudomonas putida]; N-methyl-L-valine + acceptor + H2O -> L-valine + formaldehyde + reduced acceptor (acceptors: 2,6-dichlorophenolindophenol, phenazine methosulfate, methylene blue, meldola blue, nile blue, potassium ferricyanide) [Pseudomonas putida]; N-methylglycine + acceptor + H2O -> glycine + formaldehyde + reduced acceptor (acceptors: 2,6-dichlorophenolindophenol, phenazine methosulfate, methylene blue, meldola blue, nile blue, potassium ferricyanide) [Pseudomonas putida]; sarcosine + H2O + phenazine methosulfate <=> glycine + formaldehyde + reduced phenazine methosulfate [Pseudomonas putida]; sarcosine + H2O + potassium ferricyanide <=> glycine + formaldehyde + potassium ferrocyanide [Pseudomonas putida]
Inhibitors (-): Cu2+ [Pseudomonas putida]; not inhibited by: Ba2+, Ca2+, Fe3+, Li+, Zn2+, dithiothreitol, 2-mercaptoethanol, iodoacetate; not Mn2+, Fe2+, phenylmethane sulfonylfluoride, dinitrofluorobenzene, tetranitromethane, 5,5`-dithiobis-(2-nitrobenzoate) [Pseudomonas putida]; PCMB (2 mM, 59% loss of activity) [Pseudomonas putida]
KM: 0.17 mM for phenazine methosulfate [Pseudomonas putida]; 2 mM for potassium ferricyanide [Pseudomonas putida]; 11 mM for N-methyl-L-valine [Pseudomonas putida]; 20 mM for N-Methyl-L-leucine [Pseudomonas putida]; 29 mM for sarcosine [Pseudomonas putida]; 69 mM for N-Methylalanine [Pseudomonas putida]
Subunits: tetramer (4 * 42500, SDS-PAGE) [Pseudomonas putida]
Molecular weight: 42500 Da (4 * 42500, SDS-PAGE) [Pseudomonas putida]; 170000 Da (gel filtration) [Pseudomonas putida]
pH optimum: 8-9 (sarcosine + phenazine methosulfate) [Pseudomonas putida]
pH range: 5.5 (not active below, sarcosine + phenazine methosulfate) [Pseudomonas putida]
pH stability: 7.5-9.5 (at 20°C for 20 h) [Pseudomonas putida]
Storage: -4°C, pH 7.5, 20% sucrose solution, 3 week, 20% loss of activity [Pseudomonas putida]

Pinto, J.T.; Frisell, W.R. Characterization of the peptide-bound flavin of a bacterial sarcosine dehydrogenase (1975), Arch. Biochem. Biophys., 169, 483-491.
Organisms: Pseudomonas sp.
Natural substrates and products: sarcosine + acceptor + H2O -> glycine + formaldehyde + reduced acceptor (acceptors: 2,6-dichlorophenolindophenol, phenazine methosulfate)
Cofactors: FMN

Patek, D.R.; Frisell, W.R. Purification and characterization of the flavin prosthetic group of sarcosine dehydrogenase (1972), Arch. Biochem. Biophys., 150, 347-354.
Organisms: Rattus norvegicus
Natural substrates and products: sarcosine + acceptor + H2O -> glycine + formaldehyde + reduced acceptor (acceptors: 2,6-dichlorophenolindophenol, phenazine methosulfate)
Cofactors: FAD
Localisation: mitochondrion
Source tissue: liver

Frisell, W.R.; Mackenzie, C.G. Sarcosine dehydrogenase and dimethylglycine dehydrogenase (rat liver, monkey liver) (1970), Methods Enzymol., 17A, 976-981.
Organisms: Macaca mulatta, Rattus norvegicus
Protein: monkey [Macaca mulatta]
Natural substrates and products: sarcosine + acceptor + H2O -> glycine + formaldehyde + reduced acceptor (acceptors: 2,6-dichlorophenolindophenol, phenazine methosulfate) [Rattus norvegicus, Macaca mulatta]
Metals and ions: Fe2+ [Macaca mulatta]; Fe2+ (the enzyme contains 1-2 atoms non-heme iron per 300000 g of protein) [Rattus norvegicus]
Inhibitors (-): Methoxyacetate [Macaca mulatta, Rattus norvegicus]
Ki: 1.1 mM for Methoxyacetate (reversible,competitive) [Macaca mulatta]
KM: 0.32-1 mM for sarcosine [Rattus norvegicus, Macaca mulatta]
Localisation: mitochondrion [Rattus norvegicus, Macaca mulatta]
Source tissue: liver [Rattus norvegicus, Macaca mulatta]
pH optimum: 8 (sarcosine + phenazine methosulfate) [Rattus norvegicus, Macaca mulatta]
Storage: -4°C, lyophilized, 1 week [Rattus norvegicus, Macaca mulatta]

Frisell, W.R.; Mackenzie, C.G. Separation and purification of sarcosine dehydrogenase and dimethylglycine dehydrogenase (1962), J. Biol. Chem., 237, 94-98.
Organisms: Rattus norvegicus
Natural substrates and products: sarcosine + acceptor + H2O -> glycine + formaldehyde + reduced acceptor (acceptors: 2,6-dichlorophenolindophenol, phenazine methosulfate)
Metals and ions: Fe2+
Localisation: mitochondrion
Source tissue: liver
pH optimum: 8 (sarcosine + phenazine methosulfate)
pH range: 6 (not active below, sarcosine + phenazine methosulfate)

Eschenbrenner, M.; Schuman Jorns, M. Cloning and mapping of the cDNA for human sarcosine dehydrogenase, a flavoenzyme defective in patients with sarcosinemia (1999), Genomics, 59, 300-308.
Organisms: Homo sapiens
Natural substrates and products: sarcosine + acceptor + H2O -> glycine + formaldehyde + reduced acceptor (acceptors: 2,6-dichlorophenolindophenol, phenazine methosulfate)
Cofactors: FAD (covalent bound FAD linked via 8a-position of the isoalloxazin ring to the imidazole N(3) of a histidine residue, structural homology between the amino acid sequence of the flavin-peptides); tetrahydrofolate
Source tissue: kidney (adult and fetal); liver (adult and fetal); pancreas
Subunits: monomer (1 * 99505)
Molecular weight: 99505 Da (1 * 99505); 99510 Da (including covalently bound FAD)
Application: medicine (sarcosine dehydrogenase is defective in patient with sarcosinemia)

Tang, T.Y.; Jong, J.G.; Liu, W.H. Purification and some properties of sarcosine dehydrogenase from Pseudomonas putida RS65 (2001), Food Sci. Agric. Chem., 3, 36-41.
Organisms: Pseudomonas putida, Pseudomonas putida RS65
Protein: RS65 [Pseudomonas putida, Pseudomonas putida RS65]
Natural substrates and products: sarcosine + acceptor + H2O -> glycine + formaldehyde + reduced acceptor (acceptors: 2,6-dichlorophenolindophenol, phenazine methosulfate) [Pseudomonas putida, Pseudomonas putida RS65]
Substrates and products: N-methyl-L-alanine + acceptor + H2O -> L-alanine + formaldehyde + reduced acceptor [Pseudomonas putida, Pseudomonas putida RS65]
Inhibitors (-): Ag+ (1 mM) [Pseudomonas putida]; Cu2+ (not in) [Pseudomonas putida]; Hg2+ (1 mM) [Pseudomonas putida]; not Co2+, Na+, EDTA, SDS, Triton X-100, semicarbazide; not inhibited by: Ba2+, Ca2+, Fe3+, Li+, Zn2+, dithiothreitol, 2-mercaptoethanol, iodoacetate [Pseudomonas putida]; PCMB (2 mM, 100% loss of activity) [Pseudomonas putida]
KM: 2.15 mM for N-Methylalanine [Pseudomonas putida]; 3.9 mM for sarcosine [Pseudomonas putida]
Molecular weight: 107000 Da (SDS-PAGE) [Pseudomonas putida]
pH optimum: 8-9 [Pseudomonas putida]
Temperature optimum: 40 °C [Pseudomonas putida]
pH stability: 6.5-8 (at 25°C for 6 h) [Pseudomonas putida]
Thermal stability: 25 °C [Pseudomonas putida]

Bergeron, F.; Otto, A.; Blache, P.; Day, R.; Denoroy, L.; Brandsch, R.; Bataille, D. Molecular cloning and tissue distribution of rat sarcosine dehydrogenase (1998), Eur. J. Biochem., 257, 556-561.
Organisms: Rattus norvegicus
Natural substrates and products: sarcosine + acceptor + H2O -> glycine + formaldehyde + reduced acceptor
Cofactors: FAD
Source tissue: kidney; liver; lung; pancreas; thymus

Kato, K.; Walde, P.; Mitsui, H.; Higashi, N. Enzymatic activity and stability of D-fructose dehydrogenase and sarcosine dehydrogenase immobilized onto giant vesicles (2003), Biotechnol. Bioeng., 84, 415-423.
Organisms: Pseudomonas putida
Substrates and products: sarcosine + oxidized 1-methoxy-5-methylphenazinium methylsulfate -> glycine + formaldehyde + reduced 1-methoxy-5-methylphenazinium methylsulfate (quantification with nitroblue tetrazolium chloride, i.e. NBT or 2,2'-bis(4-nitrophenyl)-5,5'-diphenyl-3,3'-(3,3'-dimethoxy-4,4'-diphenylene)ditetrazolium chloride, giving NBT-formazan in reaction with reduced 1-methoxy-5-methylphenazinium methylsulfate, overview)
Cofactors: 1-methoxy-5-methylphenazinium methylsulfate acts as electron acceptor
Activators (+): immobilization of the enzyme on sorbitan esters Span 80 and Tween 80 containing phospholipid lecithin-bilayer membrane vesicles increases the enzyme activity and stability
KM: 1.3 mM for sarcosine (pH 7.5, 37°C, immobilized enzyme); 1.9 mM for sarcosine (pH 7.5, 37°C, non-immobilized enzyme)
Localisation: membrane
Source tissue: commercial preparation (diagnostic reagent grade)
Variants: immobilization of the enzyme on sorbitan esters Span 80 and Tween 80 containing phospholipid lecithin-bilayer membrane vesicles, vesicle preparation overview
pH optimum: 7.5 (assay at)
Temperature optimum: 37 °C (assay at)
Stability: immobilization of the enzyme on sorbitan esters Span 80 and Tween 80 containing phospholipid lecithin-bilayer membrane vesicles increases the enzyme activity and stability
Storage: storage stability at room temperature is increased for vesicle-immobilized enzyme
Names used: SDH

Chen, X.; Overcash, R.; Green, T.; Hoffman, D.; Asch, A.S.; Ruiz-Echevarria, M.J. The tumor suppressor activity of the transmembrane protein with epidermal growth factor and two follistatin motifs 2 (TMEFF2) correlates with its ability to modulate sarcosine levels (2011), J. Biol. Chem., 286, 16091-16100.
Organisms: Homo sapiens
Natural substrates and products: sarcosine + H2O + electron-transfer flavoprotein -> glycine + formaldehyde + reduced electron-transfer flavoprotein
Cofactors: electron transferring flavoprotein
Activators (+): TMEFF2 (i.e. full-length follistatin motifs 2, the enzyme interacts with the full-length follistatin motifs 2, TMEFF2. TMEFF2 has a dual mode of action. The ectodomain does not bind to SARDH. Ectopic expression of wild-type full-length TMEFF2 inhibits soft agar colony formation, cellular invasion, and migration and increases cellular sensitivity to apoptosis. Expression of the full-length TMEFF2 but not the ectodomain results in a decreased level of sarcosine in the cells)
Function: metabolism (TMEFF2 interacts with SARDH and regulates the cellular levels of sarcosine. The tumor suppressor activity of TMEFF2 requires the cytoplasmic/transmembrane portion of the protein and correlates with its ability to bind to SARDH and to modulate the level of sarcosine); the enzyme interacts with the full-length follistatin motifs 2, TMEFF2. TMEFF2 has a dual mode of action. The ectodomain does not bind to SARDH. Ectopic expression of wild-type full-length TMEFF2 inhibits soft agar colony formation, cellular invasion, and migration and increases cellular sensitivity to apoptosis. Expression of the full-length TMEFF2 but not the ectodomain results in a decreased level of sarcosine in the cells
Expression: overexpression of TMEFF2 activates the enzyme activity but does not affect its expression level
Source tissue: brain; prostate; prostate gland cancer cell
Cloning: expression of Myc- and His-tagged enzyme in HEK-293T cells, co-exxpression with TMEFF2, phenotype, overview
Names used: SARDH

Umair, S.; Ria, C.; Knight, J.S.; Bland, R.J.; Simpson, H.V. Sarcosine metabolism in Haemonchus contortus and Teladorsagia circumcincta (2013), Exp. Parasitol., 134, 1-6 .
Organisms: no activity in Haemonchus contortus, no activity in Teladorsagia circumcincta

Kim, H.; Lee, Y.; Koo, J. Expression of sarcosine-metabolizing enzymes in thyroid cancer (2016), Int. J. Clin. Exp. Pathol., 9, 7132-7139 .
Organisms: Homo sapiens
Natural substrates and products: sarcosine + H2O + electron-transfer flavoprotein -> glycine + formaldehyde + reduced electron-transfer flavoprotein
Source tissue: papillary thyroid carcinoma cell
Names used: SARDH

Heger, Z.; Merlos Rodrigo, M.A.; Michalek, P.; Polanska, H.; Masarik, M.; Vit, V.; Plevova, M.; Pacik, D.; Eckschlager, T.; Stiborova, M.; Adam, V. Sarcosine up-regulates expression of genes involved in cell cycle progression of metastatic models of prostate cancer (2016), PLoS ONE, 11, e0165830 .
Organisms: Homo sapiens
Natural substrates and products: sarcosine + H2O + electron-transfer flavoprotein -> glycine + formaldehyde + reduced electron-transfer flavoprotein
Expression: up-regulated (sarcosine treatment results in significant increase in enzyme concentration)
Source tissue: LNCaP cell
Names used: SARDH

Green, T.; Chen, X.; Ryan, S.; Asch, A.S.; Ruiz-Echevarria, M.J. TMEFF2 and SARDH cooperate to modulate one-carbon metabolism and invasion of prostate cancer cells (2013), Prostate, 73, 1561-1575 .
Organisms: Homo sapiens
Natural substrates and products: sarcosine + H2O + electron-transfer flavoprotein -> glycine + formaldehyde + reduced electron-transfer flavoprotein
Function: malfunction (reducing the expression of the enzyme promotes localization of TMEFF2 to the cytoskeleton and also results in increased cellular invasion in tumorigenesis)
Source tissue: 22Rv1 cell; LNCaP cell; prostate cancer cell; RWPE-1 cell
Names used: SARDH

Mazdak, M.; Tezval, H.; Callauch, J.C.; Dubrowinskaja, N.; Peters, I.; Bokemeyer, C.; Hennenlotter, J.; Stenzl, A.; Kuczyk, M.A.; Serth, J. DNA methylation of sarcosine dehydrogenase (SARDH) loci as a prognosticator for renal cell carcinoma (2019), Oncol. Rep., 42, 2159-2168 .
Organisms: Homo sapiens
Protein: SARDH (Q9UL12)
Source tissue: carcinoma cell (renal carcinoma cell); kidney
Application: medicine (kidney tumors with clinically aggressive features such as a high tumor stage, positive lymph nodes, distant metastases or a previously advanced tumor status exhibit significantly lower methylation of a locus in the SARDH gene. SARDH gene methylation is a significant prognostic factor for recurrence-free survival in renal cell carcinoma patients showing statistical independence from the clinical prognosticators, grade, stage and state of metastasis)
Names used: SARDH